MPIG6B
Organism: Homo sapiens
Protein name: Megakaryocyte and platelet inhibitory receptor G6b

Ligands in cell-cell communication lists:
HAPLN1 (Hyaluronan and proteoglycan link protein 1): listed by Cellinker (via LIANA), LIANA consensus, NicheNet v2
IGFBP7 (Insulin-like growth factor-binding protein 7): listed by Cellinker (via LIANA), LIANA consensus, NicheNet v2
MXRA5 (Matrix-remodeling-associated protein 5): listed by Cellinker (via LIANA), LIANA consensus, NicheNet v2
NRG2 (Pro-neuregulin-2, membrane-bound isoform): listed by Cellinker (via LIANA), LIANA consensus, NicheNet v2